# ARG2, acetyl-CoA:L-glutamate N-acetyltransferase (Saccharomyces cerevisiae S288c)

Lipid-related gene in the LIPID MAPS Proteome Database (LMP007118). Gene ID 853374. UniProt P40360.

Synonyms: HRB574
EC Number: 2.3.1.1
KEGG pathways: 2-Oxocarboxylic acid metabolism; Biosynthesis of amino acids
BioCyc pathways: arginine biosynthesis
GO function: acetyl-CoA:L-glutamate N-acetyltransferase activity (IDA)
GO process: arginine biosynthetic process (TAS); ornithine biosynthetic process (IMP)
GO component: mitochondrial matrix (IDA)
Domains: Domain of unknown function DUF619; N-acetylglutamate synthase, fungal